Reaction: 2,5-Dihydroxybenzoate + Hydrogen peroxide <=> Gentisate aldehyde + Oxygen + H2O
KEGG reaction R02657

[Equation]
2,5-Dihydroxybenzoate + Hydrogen peroxide <=> Gentisate aldehyde + Oxygen + H2O

[Compounds]
* H2O (C00001, H2O)
* Oxygen (C00007, O2)
* Hydrogen peroxide (C00027, H2O2)
* 2,5-Dihydroxybenzoate (C00628, C7H6O4)
* Gentisate aldehyde (C05585, C7H6O3)

[Substrate-product pairs]
* 2,5-Dihydroxybenzoate / Gentisate aldehyde (RC00075)
* Oxygen / Hydrogen peroxide (RC02755)

[Pathways]
* Tyrosine metabolism (map00350)
* Metabolic pathways (map01100)
* Microbial metabolism in diverse environments (map01120)

[Enzymes]
* aldehyde oxidase (EC 1.2.3.1)

[Orthologs]
* aldehyde oxidase (AOX, K00157): human AOX1
